One subsystem of rhto, a genome-scale metabolic model of Rhodotorula toruloides: 71 reactions and 80 genes.

1. acyl-CoA oxidase (hexacosanoyl-CoA)
   hexacosanoyl-CoA + FAD ⇌ trans-hexacos-2-enoyl-CoA + FADH2  (mitochondrion)
   Genes: RHTO_00397 or RHTO_01625 or RHTO_03594 or RHTO_04581 or RHTO_04971 or RHTO_05797 or RHTO_05970 or RHTO_06738

2. 2-enoyl-CoA hydratase (3-hydroxyhexacosanoyl-CoA)
   trans-hexacos-2-enoyl-CoA + H2O ⇌ (S)-3-hydroxyhexacosanoyl-CoA  (mitochondrion)
   Genes: RHTO_02522 or RHTO_04298 or RHTO_05407

3. 3-hydroxyacyl-CoA dehydrogenase (3-oxohexacosanoyl-CoA)
   (S)-3-hydroxyhexacosanoyl-CoA + NAD ⇌ 3-oxohexacosanoyl-CoA + H+ + NADH  (mitochondrion)
   Genes: RHTO_05524

4. acetyl-CoA C-acyltransferase (tetracosanoyl-CoA)
   3-oxohexacosanoyl-CoA + CoA ⇌ tetracosanoyl-CoA + acetyl-CoA  (mitochondrion)
   Genes: RHTO_00477

5. acyl-CoA oxidase (tetracosanoyl-CoA)
   tetracosanoyl-CoA + FAD ⇌ trans-tetracos-2-enoyl-CoA + FADH2  (mitochondrion)
   Genes: RHTO_00397 or RHTO_01625 or RHTO_03594 or RHTO_04590 or RHTO_04971 or RHTO_05797 or RHTO_05970 or RHTO_06738

6. 2-enoyl-CoA hydratase (3-hydroxytetracosanoyl-CoA)
   trans-tetracos-2-enoyl-CoA + H2O ⇌ (R)-3-hydroxytetracosanoyl-CoA  (mitochondrion)
   Genes: RHTO_02528 or RHTO_04298 or RHTO_05407

7. 3-hydroxyacyl-CoA dehydrogenase (3-oxotetracosanoyl-CoA)
   (R)-3-hydroxytetracosanoyl-CoA + NAD ⇌ 3-oxotetracosanoyl-CoA + H+ + NADH  (mitochondrion)
   Genes: RHTO_05530

8. acetyl-CoA C-acyltransferase (docosanoyl-CoA)
   3-oxotetracosanoyl-CoA + CoA ⇌ docosanoyl-CoA + acetyl-CoA  (mitochondrion)
   Genes: RHTO_00486

9. acyl-CoA oxidase (docosanoyl-CoA)
   docosanoyl-CoA + FAD ⇌ trans-docos-2-enoyl-CoA + FADH2  (mitochondrion)
   Genes: RHTO_00397 or RHTO_01625 or RHTO_03594 or RHTO_04589 or RHTO_04971 or RHTO_05797 or RHTO_05970 or RHTO_06738

10. 2-enoyl-CoA hydratase (3-hydroxydocosanoyl-CoA)
   trans-docos-2-enoyl-CoA + H2O ⇌ (R)-3-hydroxydocosanoyl-CoA  (mitochondrion)
   Genes: RHTO_02527 or RHTO_04298 or RHTO_05407

11. 3-hydroxyacyl-CoA dehydrogenase (3-oxodocosanoyl-CoA)
   (R)-3-hydroxydocosanoyl-CoA + NAD ⇌ 3-oxodocosanoyl-CoA + H+ + NADH  (mitochondrion)
   Genes: RHTO_05529

12. acetyl-CoA C-acyltransferase (icosanoyl-CoA)
   3-oxodocosanoyl-CoA + CoA ⇌ icosanoyl-CoA + acetyl-CoA  (mitochondrion)
   Genes: RHTO_00485

13. acyl-CoA oxidase (icosanoyl-CoA)
   icosanoyl-CoA + FAD ⇌ trans-icos-2-enoyl-CoA + FADH2  (mitochondrion)
   Genes: RHTO_00397 or RHTO_01625 or RHTO_03594 or RHTO_04588 or RHTO_04971 or RHTO_05797 or RHTO_05970 or RHTO_06738

14. 2-enoyl-CoA hydratase (3-hydroxyicosanoyl-CoA)
   trans-icos-2-enoyl-CoA + H2O ⇌ (R)-3-hydroxyicosanoyl-CoA  (mitochondrion)
   Genes: RHTO_02526 or RHTO_04298 or RHTO_05407

15. 3-hydroxyacyl-CoA dehydrogenase (3-oxoicosanoyl-CoA)
   (R)-3-hydroxyicosanoyl-CoA + NAD ⇌ 3-oxoicosanoyl-CoA + H+ + NADH  (mitochondrion)
   Genes: RHTO_05528

16. acetyl-CoA C-acyltransferase (stearoyl-CoA)
   3-oxoicosanoyl-CoA + CoA ⇌ stearoyl-CoA + acetyl-CoA  (mitochondrion)
   Genes: RHTO_00484

17. acyl-CoA oxidase (octadecanoyl-CoA)
   stearoyl-CoA + FAD ⇌ trans-octadec-2-enoyl-CoA + FADH2  (mitochondrion)
   Genes: RHTO_00397 or RHTO_01625 or RHTO_03594 or RHTO_04583 or RHTO_04971 or RHTO_05797 or RHTO_05970 or RHTO_06738

18. 2-enoyl-CoA hydratase (3-hydroxyoctadecanoyl-CoA)
   trans-octadec-2-enoyl-CoA + H2O ⇌ 3-hydroxyoctadecanoyl-CoA  (mitochondrion)
   Genes: RHTO_02521 or RHTO_04298 or RHTO_05407

19. 3-hydroxyacyl-CoA dehydrogenase (3-oxooctadecanoyl-CoA)
   3-hydroxyoctadecanoyl-CoA + NAD ⇌ 3-oxooctadecanoyl-CoA + H+ + NADH  (mitochondrion)
   Genes: RHTO_05523

20. acetyl-CoA C-acyltransferase (palmitoyl-CoA)
   3-oxooctadecanoyl-CoA + CoA ⇌ palmitoyl-CoA + acetyl-CoA  (mitochondrion)
   Genes: RHTO_00476

21. acyl-CoA oxidase (hexadecanoyl-CoA)
   palmitoyl-CoA + FAD ⇌ hexadec-2-enoyl-CoA + FADH2  (mitochondrion)
   Genes: RHTO_00397 or RHTO_01625 or RHTO_03594 or RHTO_04582 or RHTO_04971 or RHTO_05797 or RHTO_05970 or RHTO_06738

22. 2-enoyl-CoA hydratase (3-hydroxyhexadecanoyl-CoA)
   hexadec-2-enoyl-CoA + H2O ⇌ (S)-3-hydroxypalmitoyl-CoA  (mitochondrion)
   Genes: RHTO_02520 or RHTO_04298 or RHTO_05407

23. 3-hydroxyacyl-CoA dehydrogenase (3-oxohexadecanoyl-CoA)
   (S)-3-hydroxypalmitoyl-CoA + NAD ⇌ 3-oxopalmitoyl-CoA + H+ + NADH  (mitochondrion)
   Genes: RHTO_05522

24. acetyl-CoA C-acyltransferase (myristoyl-CoA)
   3-oxopalmitoyl-CoA + CoA ⇌ myristoyl-CoA + acetyl-CoA  (mitochondrion)
   Genes: RHTO_00478

25. acyl-CoA oxidase (tetradecanoyl-CoA)
   myristoyl-CoA + FAD ⇌ trans-tetradec-2-enoyl-CoA + FADH2  (mitochondrion)
   Genes: RHTO_00397 or RHTO_01625 or RHTO_03594 or RHTO_04584 or RHTO_04971 or RHTO_05797 or RHTO_05970 or RHTO_06738

26. 2-enoyl-CoA hydratase (3-hydroxytetradecanoyl-CoA)
   trans-tetradec-2-enoyl-CoA + H2O ⇌ (S)-3-hydroxytetradecanoyl-CoA  (mitochondrion)
   Genes: RHTO_02519 or RHTO_04298 or RHTO_05407

27. 3-hydroxyacyl-CoA dehydrogenase (3-oxotetradecanoyl-CoA)
   (S)-3-hydroxytetradecanoyl-CoA + NAD ⇌ 3-oxotetradecanoyl-CoA + H+ + NADH  (mitochondrion)
   Genes: RHTO_05537

28. acetyl-CoA C-acyltransferase (lauroyl-CoA)
   3-oxotetradecanoyl-CoA + CoA ⇌ lauroyl-CoA + acetyl-CoA  (mitochondrion)
   Genes: RHTO_00479

29. acyl-CoA oxidase (dodecanoyl-CoA)
   lauroyl-CoA + FAD ⇌ trans-dodec-2-enoyl-CoA + FADH2  (mitochondrion)
   Genes: RHTO_00397 or RHTO_01625 or RHTO_03594 or RHTO_04580 or RHTO_04971 or RHTO_05797 or RHTO_05970 or RHTO_06738

30. 2-enoyl-CoA hydratase (3-hydroxydodecanoyl-CoA)
   trans-dodec-2-enoyl-CoA + H2O ⇌ (R)-3-hydroxylauroyl-CoA  (mitochondrion)
   Genes: RHTO_02518 or RHTO_04298 or RHTO_05407

31. 3-hydroxyacyl-CoA dehydrogenase (3-oxododecanoyl-CoA)
   (R)-3-hydroxylauroyl-CoA + NAD ⇌ 3-oxolauroyl-CoA + H+ + NADH  (mitochondrion)
   Genes: RHTO_05521

32. acetyl-CoA C-acyltransferase (decanoyl-CoA)
   3-oxolauroyl-CoA + CoA ⇌ decanoyl-CoA + acetyl-CoA  (mitochondrion)
   Genes: RHTO_00480

33. acyl-CoA oxidase (decanoyl-CoA)
   decanoyl-CoA + FAD ⇌ trans-dec-2-enoyl-CoA + FADH2  (mitochondrion)
   Genes: RHTO_00397 or RHTO_01625 or RHTO_03594 or RHTO_04579 or RHTO_04971 or RHTO_05797 or RHTO_05970 or RHTO_06738

34. 2-enoyl-CoA hydratase (3-hydroxydecanoyl-CoA)
   trans-dec-2-enoyl-CoA + H2O ⇌ (R)-3-hydroxydecanoyl-CoA  (mitochondrion)
   Genes: RHTO_02517 or RHTO_04298 or RHTO_05407

35. 3-hydroxyacyl-CoA dehydrogenase (3-oxodecanoyl-CoA)
   (R)-3-hydroxydecanoyl-CoA + NAD ⇌ 3-oxodecanoyl-CoA + H+ + NADH  (mitochondrion)
   Genes: RHTO_05520

36. acetyl-CoA C-acyltransferase (acetyl-CoA)
   acetoacetyl-CoA + CoA ⇌ 2 acetyl-CoA  (mitochondrion)
   Genes: RHTO_00481

37. acetyl-CoA C-acyltransferase (butanoyl-CoA)
   3-oxohexanoyl-CoA + CoA ⇌ butanoyl-CoA + acetyl-CoA  (mitochondrion)
   Genes: RHTO_00482

38. acyl-CoA oxidase (butanoyl-CoA)
   butanoyl-CoA + FAD ⇌ trans-but-2-enoyl-CoA + FADH2  (mitochondrion)
   Genes: RHTO_00397 or RHTO_01625 or RHTO_03594 or RHTO_04585 or RHTO_04971 or RHTO_05797 or RHTO_05970 or RHTO_06738

39. 2-enoyl-CoA hydratase (3-hydroxybutanoyl-CoA)
   trans-but-2-enoyl-CoA + H2O ⇌ (R)-3-hydroxybutanoyl-CoA  (mitochondrion)
   Genes: RHTO_02523 or RHTO_04298 or RHTO_05407

40. 3-hydroxyacyl-CoA dehydrogenase (3-oxobutanoyl-CoA)
   (R)-3-hydroxybutanoyl-CoA + NAD ⇌ acetoacetyl-CoA + H+ + NADH  (mitochondrion)
   Genes: RHTO_05525

41. acetyl-CoA C-acyltransferase (hexanoyl-CoA)
   3-oxooctanoyl-CoA + CoA ⇌ hexanoyl-CoA + acetyl-CoA  (mitochondrion)
   Genes: RHTO_00483

42. acyl-CoA oxidase (hexanoyl-CoA)
   hexanoyl-CoA + FAD ⇌ trans-hex-2-enoyl-CoA + FADH2  (mitochondrion)
   Genes: RHTO_00397 or RHTO_01625 or RHTO_03594 or RHTO_04586 or RHTO_04971 or RHTO_05797 or RHTO_05970 or RHTO_06738

43. 2-enoyl-CoA hydratase (3-hydroxyhexanoyl-CoA)
   trans-hex-2-enoyl-CoA + H2O ⇌ (R)-3-hydroxyhexanoyl-CoA  (mitochondrion)
   Genes: RHTO_02524 or RHTO_04298 or RHTO_05407

44. 3-hydroxyacyl-CoA dehydrogenase (3-oxohexanoyl-CoA)
   (R)-3-hydroxyhexanoyl-CoA + NAD ⇌ 3-oxohexanoyl-CoA + H+ + NADH  (mitochondrion)
   Genes: RHTO_05526

45. acetyl-CoA C-acyltransferase (cis-tetradec-7-enoyl-CoA)
   3-oxo-cis-hexadec-9-enoyl-CoA + CoA ⇌ cis-tetradec-7-enoyl-CoA + acetyl-CoA  (mitochondrion)
   Genes: RHTO_00487

46. acyl-CoA oxidase (cis-tetradec-7-enoyl-CoA)
   cis-tetradec-7-enoyl-CoA + FAD ⇌ trans-2,cis-7-tetradecadienoyl-CoA + FADH2  (mitochondrion)
   Genes: RHTO_00397 or RHTO_01625 or RHTO_03594 or RHTO_04592 or RHTO_04971 or RHTO_05797 or RHTO_05970 or RHTO_06738

47. 2-enoyl-CoA hydratase (3-hydroxy-cis-tetradec-7-enoyl-CoA)
   trans-2,cis-7-tetradecadienoyl-CoA + H2O ⇌ (R)-3-hydroxy-cis-tetradec-7-enoyl-CoA  (mitochondrion)
   Genes: RHTO_02530 or RHTO_04298 or RHTO_05407

48. 3-hydroxyacyl-CoA dehydrogenase (3-oxo-cis-tetradec-7-enoyl-CoA)
   (R)-3-hydroxy-cis-tetradec-7-enoyl-CoA + NAD ⇌ 3-oxo-cis-tetradec-7-enoyl-CoA + H+ + NADH  (mitochondrion)
   Genes: RHTO_05532

49. acetyl-CoA C-acyltransferase (cis-dodec-5-enoyl-CoA)
   3-oxo-cis-tetradec-7-enoyl-CoA + CoA ⇌ cis-dodec-5-enoyl-CoA + acetyl-CoA  (mitochondrion)
   Genes: RHTO_00488

50. acyl-CoA oxidase (cis-dodec-5-enoyl-CoA)
   cis-dodec-5-enoyl-CoA + FAD ⇌ trans-2,cis-5-dodecadienoyl-CoA + FADH2  (mitochondrion)
   Genes: RHTO_00397 or RHTO_01625 or RHTO_03594 or RHTO_04593 or RHTO_04971 or RHTO_05797 or RHTO_05970 or RHTO_06738

51. 2-enoyl-CoA hydratase (3-hydroxy-cis-dodec-5-enoyl-CoA)
   trans-2,cis-5-dodecadienoyl-CoA + H2O ⇌ (R)-3-hydroxy-cis-dodec-5-enoyl-CoA  (mitochondrion)
   Genes: RHTO_02531 or RHTO_04298 or RHTO_05407

52. 3-hydroxyacyl-CoA dehydrogenase (3-oxo-cis-dodec-5-enoyl-CoA)
   (R)-3-hydroxy-cis-dodec-5-enoyl-CoA + NAD ⇌ 3-oxo-cis-dodec-5-enoyl-CoA + H+ + NADH  (mitochondrion)
   Genes: RHTO_05533

53. acetyl-CoA C-acyltransferase (cis-dec-3-enoyl-CoA)
   3-oxo-cis-dodec-5-enoyl-CoA + CoA ⇌ cis-dec-3-enoyl-CoA + acetyl-CoA  (mitochondrion)
   Genes: RHTO_00489

54. acetyl-CoA C-acyltransferase (cis-hexadec-7-enoyl-CoA)
   3-oxo-cis-octadec-9-enoyl-CoA + CoA ⇌ cis-hexadec-7-enoyl-CoA + acetyl-CoA  (mitochondrion)
   Genes: RHTO_00490

55. acyl-CoA oxidase (cis-hexadec-7-enoyl-CoA)
   cis-hexadec-7-enoyl-CoA + FAD ⇌ trans-2,cis-7-hexadecadienoyl-CoA + FADH2  (mitochondrion)
   Genes: RHTO_00397 or RHTO_01625 or RHTO_03594 or RHTO_04595 or RHTO_04971 or RHTO_05797 or RHTO_05970 or RHTO_06738

56. 2-enoyl-CoA hydratase (3-hydroxy-cis-hexadec-7-enoyl-CoA)
   trans-2,cis-7-hexadecadienoyl-CoA + H2O ⇌ (R)-3-hydroxy-cis-hexadec-7-enoyl-CoA  (mitochondrion)
   Genes: RHTO_02533 or RHTO_04298 or RHTO_05407

57. 3-hydroxyacyl-CoA dehydrogenase (3-oxo-cis-hexadec-7-enoyl-CoA)
   (R)-3-hydroxy-cis-hexadec-7-enoyl-CoA + NAD ⇌ 3-oxo-cis-hexadec-7-enoyl-CoA + H+ + NADH  (mitochondrion)
   Genes: RHTO_05535

58. acetyl-CoA C-acyltransferase (cis-tetradec-5-enoyl-CoA)
   3-oxo-cis-hexadec-7-enoyl-CoA + CoA ⇌ cis-tetradec-5-enoyl-CoA + acetyl-CoA  (mitochondrion)
   Genes: RHTO_00491

59. acyl-CoA oxidase (cis-tetradec-5-enoyl-CoA)
   cis-tetradec-5-enoyl-CoA + FAD ⇌ trans-2,cis-5-tetradecadienoyl-CoA + FADH2  (mitochondrion)
   Genes: RHTO_00397 or RHTO_01625 or RHTO_03594 or RHTO_04596 or RHTO_04971 or RHTO_05797 or RHTO_05970 or RHTO_06738

60. 2-enoyl-CoA hydratase (3-hydroxy-cis-tetradec-5-enoyl-CoA)
   trans-2,cis-5-tetradecadienoyl-CoA + H2O ⇌ (R)-3-hydroxy-cis-tetradec-5-enoyl-CoA  (mitochondrion)
   Genes: RHTO_02534 or RHTO_04298 or RHTO_05407

61. 3-hydroxyacyl-CoA dehydrogenase (3-oxo-cis-tetradec-5-enoyl-CoA)
   (R)-3-hydroxy-cis-tetradec-5-enoyl-CoA + NAD ⇌ 3-oxo-cis-tetradec-5-enoyl-CoA + H+ + NADH  (mitochondrion)
   Genes: RHTO_05536

62. acetyl-CoA C-acyltransferase (cis-dodec-3-enoyl-CoA)
   3-oxo-cis-tetradec-5-enoyl-CoA + CoA ⇌ cis-dodec-3-enoyl-CoA + acetyl-CoA  (mitochondrion)
   Genes: RHTO_00492

63. acyl-CoA oxidase (octanoyl-CoA)
   octanoyl-CoA + FAD ⇌ trans-oct-2-enoyl-CoA + FADH2  (mitochondrion)
   Genes: RHTO_00397 or RHTO_01625 or RHTO_03594 or RHTO_04587 or RHTO_04971 or RHTO_05797 or RHTO_05970 or RHTO_06738

64. 2-enoyl-CoA hydratase (3-hydroxyoctanoyl-CoA)
   trans-oct-2-enoyl-CoA + H2O ⇌ (R)-3-hydroxyoctanoyl-CoA  (mitochondrion)
   Genes: RHTO_02525 or RHTO_04298 or RHTO_05407

65. 3-hydroxyacyl-CoA dehydrogenase (3-oxooctanoyl-CoA)
   (R)-3-hydroxyoctanoyl-CoA + NAD ⇌ 3-oxooctanoyl-CoA + H+ + NADH  (mitochondrion)
   Genes: RHTO_05527

66. acyl-CoA oxidase (palmitoleoyl-CoA)
   palmitoleoyl-CoA(4-) + FAD ⇌ trans-2,cis-9-hexadecadienoyl-CoA + FADH2  (mitochondrion)
   Genes: RHTO_00397 or RHTO_01625 or RHTO_03594 or RHTO_04591 or RHTO_04971 or RHTO_05797 or RHTO_05970 or RHTO_06738

67. 2-enoyl-CoA hydratase (3-hydroxy-cis-hexadec-9-enoyl-CoA)
   trans-2,cis-9-hexadecadienoyl-CoA + H2O ⇌ (R)-3-hydroxy-cis-hexadec-9-enoyl-CoA  (mitochondrion)
   Genes: RHTO_02529 or RHTO_04298 or RHTO_05407

68. 3-hydroxyacyl-CoA dehydrogenase (3-oxo-cis-hexadec-9-enoyl-CoA)
   (R)-3-hydroxy-cis-hexadec-9-enoyl-CoA + NAD ⇌ 3-oxo-cis-hexadec-9-enoyl-CoA + H+ + NADH  (mitochondrion)
   Genes: RHTO_05531

69. acyl-CoA oxidase (oleoyl-CoA)
   oleoyl-CoA + FAD ⇌ trans-2,cis-9-octadecadienoyl-CoA + FADH2  (mitochondrion)
   Genes: RHTO_00397 or RHTO_01625 or RHTO_03594 or RHTO_04594 or RHTO_04971 or RHTO_05797 or RHTO_05970 or RHTO_06738

70. 2-enoyl-CoA hydratase (3-hydroxy-cis-octadec-9-enoyl-CoA)
   trans-2,cis-9-octadecadienoyl-CoA + H2O ⇌ (R)-3-hydroxy-cis-octadec-9-enoyl-CoA  (mitochondrion)
   Genes: RHTO_02532 or RHTO_04298 or RHTO_05407

71. 3-hydroxyacyl-CoA dehydrogenase (3-oxo-cis-octadec-9-enoyl-CoA)
   (R)-3-hydroxy-cis-octadec-9-enoyl-CoA + NAD ⇌ 3-oxo-cis-octadec-9-enoyl-CoA + H+ + NADH  (mitochondrion)
   Genes: RHTO_05534

Genes: RHTO_05537, RHTO_00476, RHTO_00477, RHTO_00478, RHTO_00479, RHTO_00480, RHTO_00397, RHTO_01625, RHTO_03594, RHTO_04579, RHTO_04971, RHTO_05797, RHTO_05970, RHTO_06738, RHTO_04580, RHTO_04581, RHTO_04582, RHTO_04583, RHTO_04584, RHTO_04585, RHTO_04586, RHTO_04587, RHTO_04588, RHTO_04589, RHTO_04590, RHTO_04591, RHTO_04592, RHTO_04593, RHTO_04594, RHTO_04595, RHTO_04596, RHTO_02517, RHTO_04298, RHTO_05407, RHTO_02518, RHTO_02519, RHTO_02520, RHTO_02521, RHTO_02522, RHTO_02523, RHTO_02524, RHTO_02525, RHTO_02526, RHTO_02527, RHTO_02528, RHTO_02529, RHTO_02530, RHTO_02531, RHTO_02532, RHTO_02533, RHTO_02534, RHTO_05520, RHTO_05521, RHTO_05522, RHTO_05523, RHTO_05524, RHTO_05525, RHTO_05526, RHTO_05527, RHTO_05528, RHTO_05529, RHTO_05530, RHTO_05531, RHTO_05532, RHTO_05533, RHTO_05534, RHTO_05535, RHTO_05536, RHTO_00481, RHTO_00482, RHTO_00483, RHTO_00484, RHTO_00485, RHTO_00486, RHTO_00487, RHTO_00488, RHTO_00489, RHTO_00490, RHTO_00491, RHTO_00492

Subsystem: Fatty acid degradation (mitochondrial)